Reaction: S-adenosyl-L-homocysteine + 5'-deoxyadenosine + A + L-methionine + cytidine 5'-({hydroxy[(S)-2-hydroxypropyl]phosphonoyl}phosphate) = AH2 + 2 S-adenosyl-L-methionine + cytidine 5'-{[hydroxy(2-hydroxyethyl)phosphonoyl]phosphate}
Not balanced or not checked.
Compounds:
- S-adenosyl-L-homocysteine (MNXM1102167; chebi:57856), C14H20N6O5S, charge 0, SMILES NC1=NC=NC2=C1N=CN2[C@@H]1O[C@H](CSCC[C@H]([NH3+])C(=O)[O-])[C@@H](O)[C@H]1O
- 5'-deoxyadenosine (MNXM1103313; chebi:17319), C10H13N5O3, charge 0, SMILES C[C@H]1O[C@@H](N2C=NC3=C2N=CN=C3N)[C@H](O)[C@@H]1O
- A (MNXM35; chebi:13193), H4*, charge 0, SMILES [H][*]([H])([H])[H]
- L-methionine (MNXM738804; chebi:57844), C5H11NO2S, charge 0, SMILES CSCC[C@H]([NH3+])C(=O)[O-]
- cytidine 5'-({hydroxy[(S)-2-hydroxypropyl]phosphonoyl}phosphate) (MNXM746898; chebi:142877), C12H19N3O11P2, charge -2, SMILES C[C@H](O)CP(=O)([O-])OP(=O)([O-])OC[C@H]1O[C@@H](N2C=CC(N)=NC2=O)[C@H](O)[C@@H]1O
- AH2 (MNXM1105763; chebi:17499), H4*, charge 0, SMILES [H][*]([H])([H])[H]
- S-adenosyl-L-methionine (MNXM1363767; chebi:59789), C15H23N6O5S, charge 1, SMILES C[S+](CC[C@H]([NH3+])C(=O)[O-])C[C@H]1O[C@@H](N2C=NC3=C2N=CN=C3N)[C@H](O)[C@@H]1O
- cytidine 5'-{[hydroxy(2-hydroxyethyl)phosphonoyl]phosphate} (MNXM746897; chebi:142876), C11H17N3O11P2, charge -2, SMILES NC1=NC(=O)N([C@@H]2O[C@H](COP(=O)([O-])OP(=O)([O-])CCO)[C@@H](O)[C@H]2O)C=C1

The same reaction in each source database:
- Rhea: cytidine 5'-{[hydroxy(2-hydroxyethyl)phosphonoyl]phosphate} + AH2 + 2 S-adenosyl-L-methionine = cytidine 5'-({hydroxy[(S)-2-hydroxypropyl]phosphonoyl}phosphate) + 5'-deoxyadenosine + L-methionine + A + S-adenosyl-L-homocysteine + 2 H(+)

Names: cytidylyl-2-hydroxyethylphosphonate methyltransferase
EC numbers: 2.1.1.308 (cytidylyl-2-hydroxyethylphosphonate methyltransferase)
Source identifiers: Rhea 59072
MetaNetX MNXR171245
